L-leucine(in) + L-phenylalanine(out) = L-leucine(out) + L-phenylalanine(in)
Rhea reaction RHEA:71023

Left side:
- L-leucine [L-leucine zwitterion] (inside): CHEBI:57427; formula C6H13NO2, charge 0; SMILES CC(C)C[C@H]([NH3+])C(=O)[O-]
- L-phenylalanine [L-phenylalanine zwitterion] (outside): CHEBI:58095; formula C9H11NO2, charge 0; SMILES [NH3+][C@@H](Cc1ccccc1)C(=O)[O-]
Right side:
- L-leucine [L-leucine zwitterion] (outside): CHEBI:57427; formula C6H13NO2, charge 0; SMILES CC(C)C[C@H]([NH3+])C(=O)[O-]
- L-phenylalanine [L-phenylalanine zwitterion] (inside): CHEBI:58095; formula C9H11NO2, charge 0; SMILES [NH3+][C@@H](Cc1ccccc1)C(=O)[O-]
Reaction SMILES (left to right): CC(C)C[C@H]([NH3+])C(=O)[O-].[NH3+][C@@H](CC1=CC=CC=C1)C(=O)[O-]>>CC(C)C[C@H]([NH3+])C(=O)[O-].[NH3+][C@@H](CC1=CC=CC=C1)C(=O)[O-]
Status: approved, transport across a membrane, chemically balanced.

Enzymes curated in Swiss-Prot (9 proteins, 5 organisms):
- Homo sapiens (Human): SLC7A5, Large neutral amino acids transporter small subunit 1 (Q01650; experimental; PMID:11847106, PMID:12225859); SLC7A8, Large neutral amino acids transporter small subunit 2 (Q9UHI5; experimental; PMID:11847106, PMID:15081149)
- Mus musculus (Mouse): Slc7a8, Large neutral amino acids transporter small subunit 2 (Q9QXW9; by similarity); Slc7a5, Large neutral amino acids transporter small subunit 1 (Q9Z127; by similarity)
- Oryctolagus cuniculus (Rabbit): SLC7A5, Large neutral amino acids transporter small subunit 1 (Q7YQK4; by similarity); SLC7A8, Large neutral amino acids transporter small subunit 2 (Q9N1Q4; by similarity)
- Pongo abelii (Sumatran orangutan) (Pongo pygmaeus abelii): SLC7A8, Large neutral amino acids transporter small subunit 2 (Q5RAE3; by similarity)
- Rattus norvegicus (Rat): Slc7a5, Large neutral amino acids transporter small subunit 1 (Q63016; by similarity); Slc7a8, Large neutral amino acids transporter small subunit 2 (Q9WVR6; by similarity)

Literature: PMID:12225859, PMID:11847106
